References for The Ion Transporting beta-Alanine Nanodot (Ala-CD) Family (TC 1.D.169)
============================================================

Shatursky, O.Y., A.P. Demchenko, I. Panas, N. Krisanova, N. Pozdnyakova, and T. Borisova. (2022). The ability of carbon nanoparticles to increase transmembrane current of cations coincides with impaired synaptic neurotransmission. Biochim. Biophys. Acta. Biomembr 1864: 183817.